Curated chemical-gene interactions, Comparative Toxicogenomics Database
Organism: Mus musculus

Effects on cell and tissue processes:
- the compound results in decreased glomerular filtration, in Kidney (PMID 9360013)
- the compound affects regulation of membrane potential, in Kidney Tubules, Proximal (PMID 9360013)

Compound: Diatrizoate (MeSH D003973)
